PP2
Type: chemical
Organism: Homo sapiens
Identifier: CHEBI:78331

Targets:
1. PP2 (chemical) down-regulates SRC by chemical inhibition. PMID 12351660, PMID 11782488